C1QC
Organism: Homo sapiens

Complexes listed under this subunit:
Complement C1q: C1QA x6, C1QB x6, C1QC x6 [CORUM, ComplexPortal, PDB, SIGNOR; PMID 31165008, 27914690, 26489954, 20548024, 14755292, 938474, 18250442, 28601358, 29449492, 22536204; PDB:2jg8, PDB:9c9u, PDB:2wnu, PDB:2wnv, PDB:9c9l, PDB:1PK6, PDB:6z6v, PDB:2jg9]